Pathway: tetrahydrofolate interconversion
Organism: Halobacterium salinarum (strain ATCC 29341 / DSM 671 / R1)

Class: One-carbon metabolism

Member: Serine hydroxymethyltransferase, gene glyA (OE_3036F), UniProt B0R5J9, EC 2.1.2.1
  (6R)-5,10-methylene-5,6,7,8-tetrahydrofolate + glycine + H2O = (6S)-5,6,7,8-tetrahydrofolate + L-serine [RHEA:15481]
  Cofactors: pyridoxal 5'-phosphate
  Location: Cytoplasm
  Evidence for the pathway: by sequence model
